Automatic matches of the figure's words to Homo sapiens gene names (unchecked): WDTC1, TAL1

Caption: Symbolic pathway of lipid synthesis from glucose or glycerol in yeast Y. lipolytica. Dotted lines denotes abridgement of pathway. The gene expressed in this study are labeled in red
Paper: The influence of transketolase on lipid biosynthesis in the yeast Yarrowia lipolytica. Adam Dobrowolski, et al. Microb Cell Fact. 2020;19:138. PMC7353674, F1
Pathway figure: Symbolic pathway of lipid synthesis from glucose or glycerol in yeast Y
